# 2,2',3,4',5,5'-Hexachloro-4-biphenylol
KEGG compound C14730

[Properties]
* Formula: C12H4Cl6O
* Exact mass: 373.8393
* Mol weight: 376.87

[Cross-references]
* CAS: 145413-90-7
* PubChem: 17395729
* ChEBI: 34200
* NIKKAJI: J550.200D
